Reaction: NADP(+) (MNXM5) + Hexanoyl-ACP (MNXM728621) = (2E)-Hexenoyl-[acp] (MNXM728716) + NADPH (MNXM738702)
Not balanced or not checked.
Compounds:
- NADP(+) (MNXM5; chebi:58349), C21H25N7O17P3, charge -3, SMILES NC(=O)C1=CC=C[N+]([C@@H]2O[C@H](COP(=O)([O-])OP(=O)([O-])OC[C@H]3O[C@@H](N4C=NC5=C4N=CN=C5N)[C@H](OP(=O)([O-])[O-])[C@@H]3O)[C@@H](O)[C@H]2O)=C1
- Hexanoyl-ACP (MNXM728621; seedM:cpd11472)
- (2E)-Hexenoyl-[acp] (MNXM728716; seedM:cpd11473)
- NADPH (MNXM738702; chebi:57783), C21H26N7O17P3, charge -4, SMILES NC(=O)C1=CN([C@@H]2O[C@H](COP(=O)([O-])OP(=O)([O-])OC[C@H]3O[C@@H](N4C=NC5=C4N=CN=C5N)[C@H](OP(=O)([O-])[O-])[C@@H]3O)[C@@H](O)[C@H]2O)C=CC1

The same reaction in each source database:
- ModelSEED: NADP + Hexanoyl-ACP = NADPH + H+ + (2E)-Hexenoyl-[acp]
- ModelSEED: NADPH + H+ + (2E)-Hexenoyl-[acp] = NADP + Hexanoyl-ACP

Names: Hexanoyl-[acyl-carrier protein]:oxoacyl- and enoyl-reducing and thioester-hydrolysing); Enoyl-[acyl-carrier protein] reductase [NADPH, B-specific]; Enoyl-[acyl-carrier-protein] reductase [NADH]; Hexanoyl-[acyl-carrier protein]:oxoacyl- and enoyl-reducing and; R04956; enoyl-[acyl-carrier-protein] reductase (NADPH) (n-C6:0); hexanoyl-[acp]:NADP+ trans-2-oxidoreductase; thioester-hydrolysing); trans hex-2-enoyl-[acp] reductase (NADPH, B-specific); Enoyl-[acyl-carrier protein] reductase [NADPH, B-specific], mitochondrial; ETR1_2; R_EAR60y; enoyl-[acyl-carrier-protein] reductase (NADPH, Si-specific); enoyl-[acyl-carrier-protein] reductase (NADPH, Re-specific); fatty-acid synthase system
EC numbers: 1.3.1.10 (enoyl-[acyl-carrier-protein] reductase (NADPH, Si-specific)); 1.3.1.39 (enoyl-[acyl-carrier-protein] reductase (NADPH, Re-specific)); 2.3.1.85 (fatty-acid synthase system)
Source identifiers: ModelSEED rxn05357, ModelSEED rxn30112, ModelSEED rxn34717
MetaNetX MNXR149059
